Organism: Brucella suis biovar 1 (strain 1330)

Member: GTP 3',8-cyclase, gene moaA (BR0958), UniProt Q8G0X4, EC 4.1.99.22
  GTP + AH2 + S-adenosyl-L-methionine = (8S)-3',8-cyclo-7,8-dihydroguanosine 5'-triphosphate + 5'-deoxyadenosine + L-methionine + A + H(+) [RHEA:49576]
  Cofactors: [4Fe-4S] cluster
  Function: Catalyzes the cyclization of GTP to (8S)-3',8-cyclo-7,8-dihydroguanosine 5'-triphosphate.
  Evidence for the pathway: by sequence model
Member: Cyclic pyranopterin monophosphate synthase, gene moaC (BR1142), UniProt Q8G0F3, EC 4.6.1.17
  (8S)-3',8-cyclo-7,8-dihydroguanosine 5'-triphosphate = cyclic pyranopterin phosphate + diphosphate [RHEA:49580]
  Function: Catalyzes the conversion of (8S)-3',8-cyclo-7,8-dihydroguanosine 5'-triphosphate to cyclic pyranopterin monophosphate (cPMP).
  Evidence for the pathway: by sequence model
Member: Molybdopterin synthase catalytic subunit, gene moaE (BR0696), UniProt P65397, EC 2.8.1.12
  2 [molybdopterin-synthase sulfur-carrier protein]-C-terminal-Gly-aminoethanethioate + cyclic pyranopterin phosphate + H2O = molybdopterin + 2 [molybdopterin-synthase sulfur-carrier protein]-C-terminal Gly-Gly + 2 H(+) [RHEA:26333]
  Function: Converts molybdopterin precursor Z into molybdopterin. This requires the incorporation of two sulfur atoms into precursor Z to generate a dithiolene group. The sulfur is provided by MoaD (By similarity).

Pathway: molybdopterin biosynthesis (cofactor biosynthesis) in Brucella suis biovar 1 (strain 1330).
